One subsystem of Staphylococcus aureus N315 (BioModels MODEL2007150001), a genome-scale metabolic model of Staphylococcus aureus: 9 reactions and 7 genes.
The model assigns no subsystems; reactions are grouped by the KEGG pathway of their KEGG reaction, so a group may be only a fragment of its pathway.

- D-Ribitol 5-phosphate + NAD+ <=> D-Ribulose 5-phosphate + NADH + H+ in the cytosol. D-Ribitol-5-phosphate:NAD+ 2-oxidoreductase (EC 1.1.1.137), no gene assigned.
- D-Ribitol 5-phosphate + NADP+ <=> D-Ribulose 5-phosphate + NADPH + H+ in the cytosol. D-Ribitol-5-phosphate:NADP+ 2-oxidoreductase (EC 1.1.1.137, 1.1.1.405), encoded by SA0242 or SA0246.
- ATP + D-Ribulose <=> ADP + D-Ribulose 5-phosphate in the cytosol. ATP:D-ribulose 5-phosphotransferase (EC 2.7.1.16, 2.7.1.47), encoded by SA0510.
- D-Ribulose 5-phosphate <=> D-Xylulose 5-phosphate in the cytosol. D-Ribulose-5-phosphate 3-epimerase (EC 5.1.3.1), encoded by SA1065.
- L-Arabitol + NAD+ <=> L-Ribulose + NADH + H+ in the cytosol. L-Arabitol:NAD+ 2-oxidoreductase (L-ribulose-forming) (EC 1.1.1.13), no gene assigned.
- ATP + L-Ribulose <=> ADP + L-Ribulose 5-phosphate in the cytosol. ATP:L-ribulose 5-phosphotransferase (EC 2.7.1.16), encoded by SA0510.
- CTP + D-Ribitol 5-phosphate <=> Diphosphate + CDP-ribitol in the cytosol. CTP:D-ribitol-5-phosphate cytidylyltransferase (EC 2.7.7.40), encoded by SA0241 or SA0245.
- UTP + D-Glucose 1-phosphate <=> Diphosphate + UDP-glucose in the cytosol. UTP:alpha-D-glucose-1-phosphate uridylyltransferase (EC 2.7.7.9, 2.7.7.64), encoded by SA2288.
- UDP-glucose + H2O + 2 NAD+ <=> UDP-glucuronate + 2 NADH + H+ in the cytosol. UDPglucose:NAD+ oxidoreductase (EC 1.1.1.22), no gene assigned.

Subsystem: Pentose and glucuronate interconversions